quinate/shikimate dehydrogenase [NAD(P)(+)]
Rhea reaction RHEA:18425

Enzyme classification: EC 1.1.1.282, quinate/shikimate dehydrogenase [NAD(P)(+)]
Equation: L-quinate + NADP(+) = 3-dehydroquinate + NADPH + H(+)
Participants:
- L-quinate [(−)-quinate]: CHEBI:29751; formula C7H11O6, charge -1; SMILES O=C([O-])[C@]1(O)C[C@@H](O)[C@@H](O)[C@H](O)C1
- NADP(+) [NADP(3−)]: CHEBI:58349; formula C21H25N7O17P3, charge -3; SMILES NC(=O)c1ccc[n+]([C@@H]2O[C@H](COP(=O)([O-])OP(=O)([O-])OC[C@H]3O[C@@H](n4cnc5c(N)ncnc54)[C@H](OP(=O)([O-])[O-])[C@@H]3O)[C@@H](O)[C@H]2O)c1
- 3-dehydroquinate: CHEBI:32364; formula C7H9O6, charge -1; SMILES O=C1C[C@@](O)(C(=O)[O-])C[C@@H](O)[C@@H]1O
- NADPH [NADPH(4−)]: CHEBI:57783; formula C21H26N7O17P3, charge -4; SMILES NC(=O)C1=CN([C@@H]2O[C@H](COP(=O)([O-])OP(=O)([O-])OC[C@H]3O[C@@H](n4cnc5c(N)ncnc54)[C@H](OP(=O)([O-])[O-])[C@@H]3O)[C@@H](O)[C@H]2O)C=CC1
- H(+) [hydron]: CHEBI:15378; formula H, charge 1; SMILES [H+]
Reaction SMILES (left to right): O=C([O-])[C@]1(O)C[C@@H](O)[C@@H](O)[C@H](O)C1.NC(=O)C1=CC=C[N+]([C@@H]2O[C@H](COP(=O)([O-])OP(=O)([O-])OC[C@H]3O[C@@H](N4C=NC5=C4N=CN=C5N)[C@H](OP(=O)([O-])[O-])[C@@H]3O)[C@@H](O)[C@H]2O)=C1>>O=C1C[C@@](O)(C(=O)[O-])C[C@@H](O)[C@@H]1O.NC(=O)C1=CN([C@@H]2O[C@H](COP(=O)([O-])OP(=O)([O-])OC[C@H]3O[C@@H](N4C=NC5=C4N=CN=C5N)[C@H](OP(=O)([O-])[O-])[C@@H]3O)[C@@H](O)[C@H]2O)C=CC1.[H+]
Status: approved, chemically balanced.
Gene Ontology function: GO:0052733 quinate 3-dehydrogenase (NADP+) activity
Cross-references: EcoCyc QUINATE-5-DEHYDROGENASE-RXN; MetaCyc QUINATE-5-DEHYDROGENASE-RXN; KEGG R06846
Specific form of: a secondary alcohol + NADP(+) = a ketone + NADPH + H(+) (RHEA:19257)

Enzymes curated in Swiss-Prot (37 proteins, 37 organisms):
- Escherichia coli (strain K12): ydiB, Quinate/shikimate dehydrogenase (P0A6D5; experimental; PMID:12637497, PMID:15596430)
- Escherichia coli (strain 55989 / EAEC): ydiB, Quinate/shikimate dehydrogenase (B7L5P4; by sequence model)
- Escherichia coli (strain ATCC 8739 / DSM 1576 / NBRC 3972 / NCIMB 8545 / WDCM 00012 / Crooks): ydiB, Quinate/shikimate dehydrogenase (B1IQ64; by sequence model)
- Escherichia coli (strain K12 / DH10B): ydiB, Quinate/shikimate dehydrogenase (B1XG00; by sequence model)
- Escherichia coli (strain K12 / MC4100 / BW2952): ydiB, Quinate/shikimate dehydrogenase (C4ZYF4; by sequence model)
- Escherichia coli (strain SE11): ydiB, Quinate/shikimate dehydrogenase (B6IBD2; by sequence model)
- Escherichia coli (strain SMS-3-5 / SECEC): ydiB, Quinate/shikimate dehydrogenase (B1LE44; by sequence model)
- Escherichia coli (strain UTI89 / UPEC): ydiB, Quinate/shikimate dehydrogenase (Q1RBA4; by sequence model)
- Escherichia coli O127:H6 (strain E2348/69 / EPEC): ydiB, Quinate/shikimate dehydrogenase (B7US31; by sequence model)
- Escherichia coli O139:H28 (strain E24377A / ETEC): ydiB, Quinate/shikimate dehydrogenase (A7ZMF7; by sequence model)
- Escherichia coli O157:H7: ydiB, Quinate/shikimate dehydrogenase (Q8X5Y4; by sequence model)
- Escherichia coli O157:H7 (strain EC4115 / EHEC): ydiB, Quinate/shikimate dehydrogenase (B5YPX9; by sequence model)
- Escherichia coli O17:K52:H18 (strain UMN026 / ExPEC): ydiB, Quinate/shikimate dehydrogenase (B7N528; by sequence model)
- Escherichia coli O1:K1 / APEC: ydiB, Quinate/shikimate dehydrogenase (A1ABM9; by sequence model)
- Escherichia coli O45:K1 (strain S88 / ExPEC): ydiB, Quinate/shikimate dehydrogenase (B7MAQ2; by sequence model)
- Escherichia coli O6:H1 (strain CFT073 / ATCC 700928 / UPEC): ydiB, Quinate/shikimate dehydrogenase (P0A6D6; by sequence model)
- Escherichia coli O6:K15:H31 (strain 536 / UPEC): ydiB, Quinate/shikimate dehydrogenase (Q0THD7; by sequence model)
- Escherichia coli O7:K1 (strain IAI39 / ExPEC): ydiB, Quinate/shikimate dehydrogenase (B7NTU4; by sequence model)
- Escherichia coli O8 (strain IAI1): ydiB, Quinate/shikimate dehydrogenase (B7M0P8; by sequence model)
- Escherichia coli O81 (strain ED1a): ydiB, Quinate/shikimate dehydrogenase (B7MVG8; by sequence model)
- Escherichia coli O9:H4 (strain HS): ydiB, Quinate/shikimate dehydrogenase (A8A0N8; by sequence model)
- Salmonella agona (strain SL483): ydiB, Quinate/shikimate dehydrogenase (B5F7D6; by sequence model)
- Salmonella choleraesuis (strain SC-B67): ydiB, Quinate/shikimate dehydrogenase (Q57PS7; by sequence model)
- Salmonella dublin (strain CT_02021853): ydiB, Quinate/shikimate dehydrogenase (B5FJ81; by sequence model)
- Salmonella enteritidis PT4 (strain P125109): ydiB, Quinate/shikimate dehydrogenase (B5QVU2; by sequence model)
- Salmonella gallinarum (strain 287/91 / NCTC 13346): ydiB, Quinate/shikimate dehydrogenase (B5RAU7; by sequence model)
- Salmonella heidelberg (strain SL476): ydiB, Quinate/shikimate dehydrogenase (B4TGJ7; by sequence model)
- Salmonella newport (strain SL254): ydiB, Quinate/shikimate dehydrogenase (B4T4Q4; by sequence model)
- Salmonella paratyphi B (strain ATCC BAA-1250 / SPB7): ydiB, Quinate/shikimate dehydrogenase (A9N158; by sequence model)
- Salmonella schwarzengrund (strain CVM19633): ydiB, Quinate/shikimate dehydrogenase (B4TUS3; by sequence model)
- Salmonella typhimurium (strain LT2 / SGSC1412 / ATCC 700720): ydiB, Quinate/shikimate dehydrogenase (Q8ZPR4; by sequence model)
- Shigella boydii serotype 18 (strain CDC 3083-94 / BS512): ydiB, Quinate/shikimate dehydrogenase (B2U2J6; by sequence model)
- Shigella boydii serotype 4 (strain Sb227): ydiB, Quinate/shikimate dehydrogenase (P0C2L9; by sequence model)
- Shigella dysenteriae serotype 1 (strain Sd197): ydiB, Quinate/shikimate dehydrogenase (Q32GE1; by sequence model)
- Shigella flexneri: ydiB, Quinate/shikimate dehydrogenase (Q83RA2; by sequence model)
- Shigella flexneri serotype 5b (strain 8401): ydiB, Quinate/shikimate dehydrogenase (Q0T479; by sequence model)
- Shigella sonnei (strain Ss046): ydiB, Quinate/shikimate dehydrogenase (Q3Z246; by sequence model)

Literature: PMID:15596430, PMID:12637497
